Category: Monocytes
Organism: Homo sapiens
Source: Vesiclepedia, tissue

Members (595):
A2M, AARS1, AARS2, ABCC1, ACAA1, ACADM, ACAT1, ACLY, ACO1, ACSL3, ACTB, ACTC1, ACTN1, ACTN4, ADGRE5, ADGRL2, ADGRV1, AHCY, AHSA1, AIFM1, AIMP2, AK2, AKR1B1, ALB, ALCAM, ALDH18A1, ANO6, ANTXR2, ANXA2, ANXA5, ANXA6, ANXA7, AP2A1, AP3S1, APOA2, APOE, APOH, APRT, ARF1, ARF4, ARF5, ARHGDIB, ARHGEF1, ARHGEF2, ARPC2, ARPC4, ARPC5, ARPC5L, ATAD3A, ATP1A1
ATP2A2, ATP2A3, ATP2B1, ATP5F1A, ATP5F1B, ATP5F1D, ATP5ME, ATP5MG, ATP5PO, ATP6V1A, ATP6V1B2, ATP6V1E1, B2M, BASP1, BPNT2, BRI3BP, BROX, BSG, BST2, BZW1, C1QBP, C3, C9, CALR, CAMK2D, CAND1, CAPG, CAV1, CBARP, CCT2, CCT3, CCT8, CD151, CD81, CD99, CDC37, CDC42, CDK1, CDKAL1, CES1, CFL1, CHCHD3, CHI3L1, CHMP4B, CHMP6, CISD2, CIT, CLEC11A, CLIC4, CLPTM1L
CLTC, CLTCL1, CMTM6, CNP, CNPY2, COMT, COPA, COPE, COPG1, COPZ1, CORO1A, CORO1C, COTL1, COX17, COX4I1, CPM, CPNE3, CPT1A, CS, CTPS1, CTSG, CYB5R3, CYCS, CYFIP1, CYP51A1, DAD1, DARS1, DCD, DCXR, DDAH1, DDB1, DDOST, DDX17, DHX30, DHX9, DLD, DLST, DNAJA1, DNAJB11, DOCK10, DPP7, DSP, ECH1, ECHS1, EEF1A1, EEF1A2, EFEMP1, EHD4, EHHADH, EIF2S1
EIF3B, EIF3I, EIF4A2, ENG, EPRS1, ERAP1, ERLIN2, ERP29, ERP44, ESD, ESPNL, ESYT1, ESYT2, ETFA, ETFB, ETV3, EZR, F3, F5, FASN, FCER1G, FCGRT, FDFT1, FERMT3, FGA, FGB, FGG, FH, FLG2, FLOT2, FSCN1, G3BP2, GANAB, GAPDHS, GARS1, GFPT1, GGH, GMFG, GNA13, GNAI2, GNAI3, GNAQ, GNAS, GNB1, GNB2, GNB3, GNB4, GOLGA7, GPI, GPX1
GRPEL1, GSTK1, GSTM3, GTF2I, H1-5, H2AC1, H2AC12, H2AC14, H2AC4, H2BC7, H4C4, HADH, HADHB, HBD, HBG2, HCK, HINT2, HM13, HNRNPC, HNRNPH1, HNRNPK, HNRNPM, HNRNPR, HOXA4, HP, HPR, HPRT1, HRAS, HSD17B10, HSD17B11, HSD17B4, HSP90AA1, HSP90AB1, HSPA1A, HSPA1B, HSPA5, HSPA8, HSPB1, HSPD1, HVCN1, HYOU1, IARS1, IDH3A, IKBKB, IMMT, IMPDH2, INPP4B, IST1, ITGAL, ITGAM
ITGB1, ITGB2, ITGB7, ITIH2, JAG2, KIF14, KIF23, KLRG2, KPNB1, KPRP, KRT73, LAIR1, LAMP1, LAMP2, LAP3, LAT2, LCP1, LDHA, LDHB, LETM1, LGALS7B, LIMS1, LMAN2, LNPEP, LONP1, LPCAT1, LRPPRC, LRRC57, LYN, LYPLA1, LYZ, MAIP1, MANF, MARCKSL1, MCEMP1, MCM4, MDH1, MDH2, MLEC, MOB1A, MOGS, MPO, MRC2, MRPL1, MRPL38, MRPL48, MRPL49, MRPL9, MRPS22, MSH2
MTDH, MTHFD1, MTHFD1L, MTOR, MTPN, MYDGF, MYO1F, MYO1G, NADK2, NAGA, NANS, NAPA, NBEAL2, NCL, NCSTN, NDUFA4, NDUFS1, NDUFS3, NENF, NIPSNAP2, NME1, NME2, NNT, NOMO3, NPTN, NPTXR, NRAS, NSDHL, NSUN2, NUDC, NUP210, OAT, OR5H6, OSMR, OSTC, P3H1, P4HB, PAFAH1B2, PAICS, PARP1, PCBP3, PCYOX1L, PDCD6, PDCD6IP, PDHA1, PDIA3, PDIA4, PDIA6, PEBP1, PECAM1
PEX11B, PFKL, PFN1, PGAM2, PGAM5, PGD, PGLS, PGM1, PHB1, PHGDH, PIEZO1, PIGR, PLAC8, PLCH1, PLIN3, PLOD3, PLP2, PLTP, POLDIP2, PPIA, PPIB, PPP1CC, PPP2R1A, PPP2R2A, PRDX1, PRDX5, PRDX6, PRIM1, PRKAR2A, PRKCSH, PRSS38, PSMA2, PSMA3, PSMA6, PSMA7, PSMB2, PSMB3, PSMB6, PSMB8, PSMB9, PSMC2, PSMC3, PSMC4, PSMC6, PSMD12, PSMD6, PSME1, PTCD3, PTPRA, PTPRC
PTPRJ, PTX4, PYCARD, PYCR3, PYGL, QPCTL, RAB10, RAB11A, RAB13, RAB14, RAB1A, RAB1B, RAB27A, RAB2A, RAB31, RAB35, RAB5A, RAB5B, RAB5C, RAB6A, RAB8A, RAB8B, RAB9A, RAB9B, RAC2, RAC3, RACGAP1, RACK1, RALA, RAP1A, RAP1B, RAP2B, RFC4, RHOA, RHOG, RNF125, RNH1, RP2, RPL10L, RPL14, RPL15, RPL18, RPL19, RPL23, RPL24, RPL26, RPL27A, RPL30, RPL34, RPL4
RPL8, RPL9P8, RPN2, RPS11, RPS14, RPS15A, RPS16, RPS18, RPS25, RPS3A, RPS4X, RPS4Y2, RPS6, RPS8, RPSA, RSU1, RTN3, RUVBL1, RUVBL2, SCARB1, SCCPDH, SCN10A, SCP2, SDCBP, SEC11A, SEC22B, SELPLG, SEPTIN2, SERPINA1, SERPINA9, SERPINC1, SERPINH1, SETD1B, SFT2D1, SFT2D2, SFXN1, SFXN3, SH3BGRL, SHMT2, SIGMAR1, SKIC3, SLC25A1, SLC25A10, SLC25A11, SLC25A4, SLC25A5, SLC25A6, SLC26A10P, SLC2A5, SLC39A4
SLC3A2, SLC44A1, SMC2, SNAP23, SOD1, SPCS3, SPRR2E, SQOR, SRP68, SRPRB, SRSF8, SSBP1, SSR3, STATH, STK10, STOM, STT3A, STX4, SUCLG1, SUCLG2, SUGP2, SYNCRIP, SYNGR1, SYNGR2, TAGLN2, TBC1D3H, TCIRG1, TCP1, TECR, TF, TFRC, TGFBI, TLN1, TMED2, TMED3, TMED4, TMED5, TMEM126A, TMEM165, TMEM41B, TMEM45B, TMEM91, TMX1, TNPO1, TOMM70, TOR1AIP1, TPI1, TPM3, TPP2, TRAP1
TRAPPC8, TSPO, TTLL3, TUBB, TUBB3, TUBGCP3, TUFM, TXN, TXNDC12, TYK2, U2AF1, UBA52, UBB, UBE2N, UBE2NL, UGGT1, UQCRC2, UQCRFS1, USO1, USP5, VAMP7, VAMP8, VAPB, VARS1, VASP, VAT1, VCL, VDAC1, VDAC2, VDAC3, VMA21, VPS13C, VPS26A, VPS35, VPS8, VTN, WDR1, WDR77, XRCC5, YBX1, YWHAB, YWHAG, YWHAH, YWHAQ, YWHAZ